jasmonoyl-L-amino acid 12-hydroxylase
KEGG ortholog K20665
Symbol: CYP94B
EC: 1.14.14.48

Functional classification
- KEGG Orthology (KO) > Brite Hierarchies > Protein families: metabolism > Cytochrome P450
- Enzymes > 1. Oxidoreductases > 1.14  Acting on paired donors, with incorporation or reduction of molecular oxygen > 1.14.14  With reduced flavin or flavoprotein as one donor, and incorporation of one atom of oxygen into the other donor > 1.14.14.48  jasmonoyl-L-amino acid 12-hydroxylase
- Cytochrome P450 > Cytochrome P450, plant type > CYP94 family

Genes in model organisms
- Arabidopsis thaliana (thale cress): CYP94B2, CYP94B3, CYP94B1
- Oryza sativa japonica (Japanese rice): 4350521, 4352145

Cross-references
- GO: 0052694

References
- Kitaoka N et al. Arabidopsis CYP94B3 encodes jasmonyl-L-isoleucine 12-hydroxylase, a key enzyme in the oxidative catabolism of jasmonate. Plant Cell Physiol 52:1757-65 (2011) PMID:21849397 [CYP94B3]
- Koo AJ et al. Endoplasmic reticulum-associated inactivation of the hormone jasmonoyl-L-isoleucine by multiple members of the cytochrome P450 94 family in Arabidopsis. J Biol Chem 289:29728-38 (2014) PMID:25210037 [CYP94B1 CYP94B3]
